Mitogen-activated protein kinase 13 (gene MAPK13, UniProt Q3T0N5, BMDBP01201)

Organism: Bos taurus
Type: enzyme
EC: 2.7.11.24
General function: Involved in ATP binding
Specific function: Serine/threonine kinase which acts as an essential component of the MAP kinase signal transduction pathway. MAPK13 is one of the four p38 MAPKs which play an important role in the cascades of cellular responses evoked by extracellular stimuli such as proinflammatory cytokines or physical stress leading to direct activation of transcription factors such as ELK1 and ATF2. Accordingly, p38 MAPKs phosphorylate a broad range of proteins and it has been estimated that they may have approximately 200 to 300 substrates each. MAPK13 is one of the less studied p38 MAPK isoforms. Some of the targets are downstream kinases such as MAPKAPK2, which are activated through phosphorylation and further phosphorylate additional targets. Plays a role in the regulation of protein translation by phosphorylating and inactivating EEF2K. Involved in cytoskeletal remodeling through phosphorylation of MAPT and STMN1. Mediates UV irradiation induced up-regulation of the gene expression of CXCL14. Plays an important role in the regulation of epidermal keratinocyte differentiation, apoptosis and skin tumor development. Phosphorylates the transcriptional activator MYB in response to stress which leads to rapid MYB degradation via a proteasome-dependent pathway. MAPK13 also phosphorylates and down-regulates PRKD1 during regulation of insulin secretion in pancreatic beta cells (By similarity).

Reactions:
Transcription factor AP-1 => Transcription factor AP-1 + Hydrogen phosphate
Cyclic AMP-dependent transcription factor ATF-2 => Cyclic AMP-dependent transcription factor ATF-2 + Hydrogen phosphate

Associated metabolites:
Magnesium; ADP

Pathways:
BCR Signaling Pathway (SMP0120940); CD40L Signalling Pathway (SMP0120942); EGF Signalling Pathway (SMP0120924); EPO Signaling Pathway (SMP0120938); FAS signaling pathway ( CD95 ) (SMP0120939); Fc Epsilon Receptor I Signaling in Mast Cells (SMP0108186); GnRH Signaling Pathway (SMP0120925); Intracellular Signalling Through Adenosine Receptor A2a and Adenosine (SMP0108174); Intracellular Signalling Through Adenosine Receptor A2b and Adenosine (SMP0108178); Succinate Signalling During Inflammation (SMP0120886); T Cell Receptor Signaling Pathway (SMP0120935); TNF/Stress Related Signaling (SMP0100483); Toll-Like Receptor Pathway 1 (SMP0120931); Toll-Like Receptor Pathway 2 (SMP0120937)